Lewy bodies
Organism: Homo sapiens
Source: UniProt tissue, tissue

Members (4):
KLK6, REST, RNF11, UBQLN1